RHEA:46652: epitestosterone + NADPH + H(+) = 5beta-dihydroepitestosterone + NADP(+)

Left side:
- epitestosterone: CHEBI:42534; formula C19H28O2, charge 0; SMILES C[C@]12CC[C@H]3[C@@H](CCC4=CC(=O)CC[C@@]43C)[C@@H]1CC[C@H]2O
- NADPH [NADPH(4−)]: CHEBI:57783; formula C21H26N7O17P3, charge -4; SMILES NC(=O)C1=CN([C@@H]2O[C@H](COP(=O)([O-])OP(=O)([O-])OC[C@H]3O[C@@H](n4cnc5c(N)ncnc54)[C@H](OP(=O)([O-])[O-])[C@@H]3O)[C@@H](O)[C@H]2O)C=CC1
- H(+) [hydron]: CHEBI:15378; formula H, charge 1; SMILES [H+]
Right side:
- 5beta-dihydroepitestosterone [5β-dihydroepitestosterone]: CHEBI:86377; formula C19H30O2, charge 0; SMILES C[C@]12CCC(=O)C[C@H]1CC[C@@H]1[C@@H]2CC[C@]2(C)[C@H](O)CC[C@@H]12
- NADP(+) [NADP(3−)]: CHEBI:58349; formula C21H25N7O17P3, charge -3; SMILES NC(=O)c1ccc[n+]([C@@H]2O[C@H](COP(=O)([O-])OP(=O)([O-])OC[C@H]3O[C@@H](n4cnc5c(N)ncnc54)[C@H](OP(=O)([O-])[O-])[C@@H]3O)[C@@H](O)[C@H]2O)c1
Reaction SMILES (left to right): [H][C@@]12CCC3=CC(=O)CC[C@]3(C)[C@@]1([H])CC[C@]1(C)[C@H](O)CC[C@@]21[H].NC(=O)C1=CN([C@@H]2O[C@H](COP(=O)([O-])OP(=O)([O-])OC[C@H]3O[C@@H](N4C=NC5=C4N=CN=C5N)[C@H](OP(=O)([O-])[O-])[C@@H]3O)[C@@H](O)[C@H]2O)C=CC1.[H+]>>[H][C@]12CC[C@]3([H])[C@]([H])(CC[C@]4(C)[C@H](O)CC[C@@]34[H])[C@@]1(C)CCC(=O)C2.NC(=O)C1=CC=C[N+]([C@@H]2O[C@H](COP(=O)([O-])OP(=O)([O-])OC[C@H]3O[C@@H](N4C=NC5=C4N=CN=C5N)[C@H](OP(=O)([O-])[O-])[C@@H]3O)[C@@H](O)[C@H]2O)=C1
Status: approved, chemically balanced.
Gene Ontology function: GO:0047787 Delta4-3-oxosteroid 5beta-reductase activity
Specific form of: a 3-oxo-5beta-steroid + NADP(+) = a 3-oxo-Delta(4)-steroid + NADPH + H(+) (RHEA:54412)

Enzymes curated in Swiss-Prot (4 proteins, 4 organisms):
- Homo sapiens (Human): AKR1D1, Aldo-keto reductase family 1 member D1 (P51857; physiological direction left-to-right; experimental; PMID:21255593)
- Mus musculus (Mouse): Akr1d1, Aldo-keto reductase family 1 member D1 (Q8VCX1; physiological direction left-to-right; by similarity)
- Oryctolagus cuniculus (Rabbit): AKR1D1, Aldo-keto reductase family 1 member D1 (Q9TV64; physiological direction left-to-right; by similarity)
- Rattus norvegicus (Rat): Akr1d1, Aldo-keto reductase family 1 member D1 (P31210; physiological direction left-to-right; by similarity)

Literature: PMID:21255593
